EC 5.4.99.24: 23S rRNA pseudouridine(955/2504/2580) synthase

Class: Isomerases (EC 5.-.-.-) > Intramolecular transferases (EC 5.4.-.-) > Transferring other groups (EC 5.4.99.-)
Reaction catalysed:
- uridine(955/2504/2580) in 23S rRNA = pseudouridine(955/2504/2580) in 23S rRNA
Rhea reactions: uridine(955/2504/2580) in 23S rRNA = pseudouridine(955/2504/2580) in 23S rRNA (RHEA:42528)
Comments:
- The enzyme converts uridines at position 955, 2504 and 2580 of 23S rRNA to pseudouridines.

Swiss-Prot proteins (22 in 22 organisms):
- Buchnera aphidicola subsp. Acyrthosiphon pisum (strain APS) (Acyrthosiphon pisum symbiotic bacterium): rluC (P57430)
- Buchnera aphidicola subsp. Baizongia pistaciae (strain Bp): rluC (Q89AH2)
- Buchnera aphidicola subsp. Schizaphis graminum (strain Sg): rluC (Q8K9J8)
- Escherichia coli (strain K12): rluC (P0AA39)
- Escherichia coli O157:H7: rluC (Q8X8J3)
- Escherichia coli O6:H1 (strain CFT073 / ATCC 700928 / UPEC): rluC (Q8FIP7)
- Haemophilus ducreyi (strain 35000HP / ATCC 700724): rluC (P59835)
- Haemophilus influenzae (strain ATCC 51907 / DSM 11121 / KW20 / Rd): rluC (P44433)
- Pasteurella multocida (strain Pm70): rluC (Q9CM51)
- Pseudomonas aeruginosa (strain ATCC 15692 / DSM 22644 / CIP 104116 / JCM 14847 / LMG 12228 / 1C / PRS 101 / PAO1): rluC (Q9HZM9)
- Rickettsia bellii (strain RML369-C): rluC (Q1RJX7)
- Rickettsia conorii (strain ATCC VR-613 / Malish 7): rluC (Q92IS6)
- Rickettsia felis (strain ATCC VR-1525 / URRWXCal2) (Rickettsia azadi): rluC (Q4UKQ3)
- Rickettsia prowazekii (strain Madrid E): rluC (Q9ZDR7)
- Rickettsia typhi (strain ATCC VR-144 / Wilmington): rluC (Q68XB2)
- Salmonella typhi: rluC (Q8Z7J7)
- Salmonella typhimurium (strain LT2 / SGSC1412 / ATCC 700720): rluC (Q8ZQ16)
- Shigella flexneri: rluC (P0AA40)
- Vibrio cholerae serotype O1 (strain ATCC 39315 / El Tor Inaba N16961): rluC (Q9KQH0)
- Vibrio parahaemolyticus serotype O3:K6 (strain RIMD 2210633): rluC (Q87N15)
- Vibrio vulnificus (strain CMCP6): rluC (Q8D8G1)
- Yersinia pestis: rluC (Q8ZFU1)
